Curated chemical-gene interactions, Comparative Toxicogenomics Database
Organism: Bos taurus

Interactions in context:
- the compound inhibits the reaction [AGT protein modified form results in increased activity of ARG1 protein] (PMID 21289285)

Compound: Telmisartan (MeSH D000077333)
